

ModelSEED biochemistry holds 242 reactions in this class.

Broader classes: Generation of Precursor Metabolite and Energy

Narrower classes: 2,3-Butanediol Degradation; Acetaldehyde Biosynthesis; Butanediol Biosynthesis; Fermentation of Pyruvate; Fermentation to Acetate; Fermentation to Alcohols; Fermentation to Butanoate; Fermentation to Lactate; Fermentation to Propanoate; Fermentation to Short-Chain Fatty Acids; L-aspartate Degradation; L-serine Degradation; Pyruvate Fermentation to Acetate; Pyruvate Fermentation to Acetoin; Pyruvate Fermentation to Butanol; Pyruvate Fermentation to Ehanol; pyruvate fermentation to lactate; Pyruvate Fermentation to Propanoate

Pathways whose reactions all fall in this class (113):
- (R,R)-butanediol biosynthesis (2 reactions)
- (R,R)-butanediol degradation (2 reactions)
- (S)-propane-1,2-diol degradation (5 reactions)
- (S,S)-butanediol biosynthesis (1 reactions)
- (S,S)-butanediol degradation (1 reactions)
- 1,2-propanediol biosynthesis from lactate (engineered) (6 reactions)
- 1,3-propanediol biosynthesis (engineered) (12 reactions)
- 1-butanol autotrophic biosynthesis (engineered) (33 reactions)
- 4-aminobutanoate degradation V (8 reactions)
- acetaldehyde biosynthesis I (1 reactions)
- acetaldehyde biosynthesis II (1 reactions)
- acetate and ATP formation from acetyl-CoA I (2 reactions)
- acetate and ATP formation from acetyl-CoA II (1 reactions)
- acetate formation from acetyl-CoA (succinate) (1 reactions)
- acetoacetate degradation (to acetyl CoA) (4 reactions)
- acetyl-CoA fermentation to butanoate II (8 reactions)
- acetylene degradation (5 reactions)
- anaerobic energy metabolism (invertebrates, cytosol) (8 reactions)
- anaerobic energy metabolism (invertebrates, mitochondrial) (11 reactions)
- benzoate degradation II (aerobic and anaerobic) (1 reactions)
- benzoate fermentation (to acetate and cyclohexane carboxylate) (21 reactions)
- benzoyl-CoA degradation II (anaerobic) (8 reactions)
- Bifidobacterium shunt (20 reactions)
- butanol and isobutanol biosynthesis (engineered) (8 reactions)
- Calvin-Benson-Bassham cycle (13 reactions)
- crotonate fermentation (to acetate and cyclohexane carboxylate) (19 reactions)
- D-sorbitol biosynthesis I (3 reactions)
- D-sorbitol degradation II (2 reactions)
- ethanol degradation I (2 reactions)
- fermentation to 2-methylbutanoate (6 reactions)
- formate oxidation to CO2 (1 reactions)
- glutaryl-CoA degradation (6 reactions)
- glycerol degradation II (2 reactions)
- glycerol degradation III (2 reactions)
- glycerol degradation to butanol (21 reactions)
- glycine biosynthesis I (2 reactions)
- glycine degradation (Stickland reaction) (3 reactions)
- glycolate degradation II (1 reactions)
- glycolysis I (from glucose 6-phosphate) (15 reactions)
- glycolysis II (from fructose 6-phosphate) (12 reactions)
- glycolysis III (from glucose) (14 reactions)
- heterolactic fermentation (25 reactions)
- hexitol fermentation to lactate, formate, ethanol and acetate (21 reactions)
- homolactic fermentation (15 reactions)
- hydrogen production III (2 reactions)
- hydrogen production VIII (2 reactions)
- L-alanine biosynthesis II (1 reactions)
- L-alanine degradation II (to D-lactate) (3 reactions)
- L-alanine degradation III (1 reactions)
- L-alanine fermentation to propanoate and acetate (12 reactions)
- L-aspartate biosynthesis (1 reactions)
- L-aspartate degradation I (1 reactions)
- L-aspartate degradation II (2 reactions)
- L-glutamate degradation I (1 reactions)
- L-glutamate degradation V (via hydroxyglutarate) (12 reactions)
- L-glutamate degradation VI (to pyruvate) (4 reactions)
- L-glutamate degradation VII (to butanoate) (15 reactions)
- L-glutamate degradation VIII (to propanoate) (12 reactions)
- L-lysine fermentation to acetate and butanoate (11 reactions)
- L-malate degradation II (1 reactions)
- L-serine degradation (3 reactions)
- mannitol degradation I (1 reactions)
- meso-butanediol biosynthesis I (1 reactions)
- meso-butanediol biosynthesis II (1 reactions)
- mixed acid fermentation (17 reactions)
- oxygenic photosynthesis (19 reactions)
- pentose phosphate pathway (10 reactions)
- pentose phosphate pathway (non-oxidative branch) (6 reactions)
- pentose phosphate pathway (oxidative branch) I (4 reactions)
- pentose phosphate pathway (partial) (3 reactions)
- photosynthesis light reactions (6 reactions)
- propanoyl CoA degradation I (4 reactions)
- purine nucleobases degradation I (anaerobic) (24 reactions)
- purine nucleobases degradation II (anaerobic) (33 reactions)
- pyruvate fermentation to (R)-acetoin I (3 reactions)
- pyruvate fermentation to (R)-acetoin II (2 reactions)
- pyruvate fermentation to (S)-acetoin (3 reactions)
- pyruvate fermentation to acetate and alanine (4 reactions)
- pyruvate fermentation to acetate and lactate I (4 reactions)
- pyruvate fermentation to acetate and lactate II (5 reactions)
- pyruvate fermentation to acetate I (4 reactions)
- pyruvate fermentation to acetate II (3 reactions)
- pyruvate fermentation to acetate III (3 reactions)
- pyruvate fermentation to acetate IV (3 reactions)
- pyruvate fermentation to acetate V (3 reactions)
- pyruvate fermentation to acetate VI (4 reactions)
- pyruvate fermentation to acetate VII (4 reactions)
- pyruvate fermentation to acetate VIII (2 reactions)
- pyruvate fermentation to acetoin III (3 reactions)
- pyruvate fermentation to acetone (8 reactions)
- pyruvate fermentation to butanoate (9 reactions)
- pyruvate fermentation to butanol I (12 reactions)
- pyruvate fermentation to butanol II (engineered) (9 reactions)
- pyruvate fermentation to ethanol I (3 reactions)
- pyruvate fermentation to ethanol II (2 reactions)
- pyruvate fermentation to ethanol III (4 reactions)
- pyruvate fermentation to hexanol (engineered) (15 reactions)
- pyruvate fermentation to isobutanol (engineered) (7 reactions)
- pyruvate fermentation to lactate (1 reactions)
- pyruvate fermentation to opines (5 reactions)
- pyruvate fermentation to propanoate I (8 reactions)
- pyruvate fermentation to propanoate II (acrylate pathway) (5 reactions)
- reductive monocarboxylic acid cycle (3 reactions)
- Rubisco shunt (12 reactions)
- succinate fermentation to butanoate (8 reactions)
- superpathway of (R,R)-butanediol biosynthesis (6 reactions)
- superpathway of 2,3-butanediol biosynthesis (10 reactions)
- superpathway of anaerobic energy metabolism (invertebrates) (19 reactions)
- superpathway of Clostridium acetobutylicum acidogenic and solventogenic fermentation (22 reactions)
- superpathway of Clostridium acetobutylicum acidogenic fermentation (11 reactions)
- superpathway of Clostridium acetobutylicum solventogenic fermentation (18 reactions)
- superpathway of fermentation (Chlamydomonas reinhardtii) (11 reactions)
- superpathway of glycerol degradation to 1,3-propanediol (4 reactions)